tri-(2-ethylhexyl)trimellitate
Homo sapiens, Comparative Toxicogenomics Database, MeSH C036101

Tri-(2-ethylhexyl)trimellitate results in increased activity of protein:
- ESR1, ESR2 (PMID 16756374)

Tri-(2-ethylhexyl)trimellitate metabolite results in increased activity of protein:
- ESR1 (PMID 35089383)

Interactions in context:
- tri-(2-ethylhexyl)trimellitate inhibits the reaction [[6-fluorotestosterone co-treated with Norgestrel] binds to and results in increased activity of AR protein] (PMID 33049310)
- Fulvestrant inhibits the reaction [tri-(2-ethylhexyl)trimellitate metabolite results in increased activity of ESR1 protein] (PMID 35089383)
- tri-(2-ethylhexyl)trimellitate binds to and results in increased activity of ESR1 protein (PMID 33049310)
- tri-(2-ethylhexyl)trimellitate promotes the reaction [Estradiol results in increased activity of ESR1 protein] (PMID 16756374)
- tri-(2-ethylhexyl)trimellitate binds to and results in increased activity of ESR2 protein (PMID 33049310)
- tri-(2-ethylhexyl)trimellitate promotes the reaction [Estradiol results in increased activity of ESR2 protein] (PMID 16756374)
- tri-(2-ethylhexyl)trimellitate binds to and results in increased activity of NR1I2 protein (PMID 33049310)
